Fatty acid desaturase 1 (FADS1, UniProt O60427)

Organism: Homo sapiens
EC: 1.14.19.-

Function
Component of a lipid metabolic pathway that catalyzes biosynthesis of highly unsaturated fatty acids (HUFA) from precursor essential polyunsaturated fatty acids (PUFA) linoleic acid (LA) (18:2n-6) and alpha-linolenic acid (ALA) (18:3n-3). Catalyzes the desaturation of dihomo-gamma-linoleic acid (DHGLA) (20:3n-6) and eicosatetraenoic acid (20:4n-3) to generate arachidonic acid (AA) (20:4n-6) and eicosapentaenoic acid (EPA)(20:5n-3) respectively

Reactions catalysed
Cis-8,11,14,17-Eicosatetraenoic acid => Eicosapentaenoic acid
8,11,14-Eicosatrienoic acid => Arachidonic acid